VSAK1_09283 regulon
Photobacterium profundum SS9, RegPrecise 3

Biological process: Metabolite transport
Regulator family: GntR/MocR
Regulator locus tag: PBPRA0298
Regulog: VSAK1_09283 - Vibrionales
Regulator type: Transcription factor
Size: 2 genes in 2 operons
Method: comparative genomics reconstruction; positions are relative to the first gene's start codon

Regulated operons:
- PF01810. Sites: GATTGTCAT-(1)-GTGACAATA at -153 (score 7.7); AATTGTGTC-(0)-GATACAATT at -58 (score 8.1). Genes: PF01810 (PBPRA0299): Transporter, LysE family.
- VSAK1_09283. Sites: AATTGTATC-(0)-GACACAATT at -104 (score 8.1); TATTGTCAC-(1)-ATGACAATC at -10 (score 7.7). Genes: VSAK1_09283 (PBPRA0298): Transcriptional regulator, GntR family.
